A drug group

## Class
* Hormonal agent
* DG01584  Estrogen receptor agonist

Name of this drug group: beta-Estrogen receptor agonist
KEGG drug group DG01630

## Members
* D06631  Prinaberel (USAN/INN)
* D09899  Erteberel (USAN/INN)
